Organism: Homo sapiens

Regulation collected from pathway and interaction resources:
- AR (Androgen receptor) regulates transcription of [this gene product] [HTRIdb; PMID 20610535]
- FOXP3 (Forkhead box protein P3) regulates transcription of [this gene product] [HTRIdb; PMID 20554955]

Intercellular roles and location: extracellular, intracellular, plasma membrane

Target: EHD4
Identifier: Q9H223
Protein name: EH domain-containing protein 4